# ESR2
Type: protein
Organism: Homo sapiens
Identifier: Q92731
Protein name: Estrogen receptor beta

Targets:
- ESR2 increases the expression of CDKN1A by transcriptional regulation (indirect). PMID 11517191
- ESR2 increases the expression of CRH by transcriptional regulation. PMID 8408641
- ESR2 increases the expression of OXT by transcriptional regulation (indirect). PMID 6153132
- ESR2 increases the expression of TFF1 by transcriptional regulation (indirect). PMID 11517191
- ESR2 increases the expression of TGFA by transcriptional regulation (indirect). PMID 11517191
- ESR2 represses the expression of SCN10A by transcriptional regulation (indirect). PMID 22169964
- ESR2 represses the expression of SCN11A by transcriptional regulation (indirect). PMID 22169964
- ESR2 represses the expression of SCN1A by transcriptional regulation (indirect). PMID 22169964
- ESR2 represses the expression of SCN9A by transcriptional regulation (indirect). PMID 22169964